cert, ceramide transfer protein (Drosophila melanogaster)
=========================================================

Lipid-related gene in the LIPID MAPS Proteome Database (LMP008860). Gene ID 38928. UniProt Q9Y128, M9PEI8.

Synonyms: BcDNA:GH07688; CERT; CG7207; dcert; Dcert; Dmel\CG7207
Map Location: 66C4-66C5
Similarity: Contains 1 PH domain. {ECO:0000256 RuleBase:RU003350}.
Similarity: Contains START domain. {ECO:0000256 SAAS:SAAS00099177}.
Reactome pathways: Metabolism; Metabolism of lipids and lipoproteins; Sphingolipid de novo biosynthesis; Sphingolipid metabolism
GO function: ceramide binding (IDA); ceramide transporter activity (IDA); transferase activity (IEA)
GO process: ceramide transport (IDA); sphingolipid metabolic process (IMP)
GO component: endoplasmic reticulum (IDA); Golgi apparatus (IDA)
Domains: Pleckstrin homology domain; Pleckstrin homology-like domain; START-like domain; START_lipid-bd_dom